Pathway figure: Signaling and biochemical pathways activated by T3 and/or T2 in skeletal muscle that promote variations in substrate metabolism, lipid handling, and thermogenesis at the mitochondrial level
Paper: Regulation of skeletal muscle mitochondrial activity by thyroid hormones: focus on the “old” triiodothyronine and the “emerging” 3,5-diiodothyronine. Assunta Lombardi, et al. Front Physiol. 2015;6:237. PMC4543916, F2

Caption: Schematic representation of signaling and biochemical pathways activated by T3 and/or T2 in skeletal muscle that promote variations in substrate metabolism, lipid handling, and thermogenesis at the mitochondrial level. If not accompanied by T3 or T2, the symbol + indicates that the pathway is stimulated by both iodothyronines. T3 and T2 activate processes leading to the import of FFA and their oxidation at the mitochondrial level, with FAT/CD36 playing a role. Through activation of AMPK-ACC signaling pathway, T2 and T3 relieves the inhibition of CPT1 by malonyl-CoA, and thus promote the entrance of fatty acids into mitochondria and their oxidation. The rise in MTE activity, would contribute to maintain a high level of fatty acid oxidation rate. The box represents processes, occurring at the level of mitochondrial inner membrane, underlying coupled and uncoupled respiration affected by T3 and T2.
